# histamine receptor H3
KEGG ortholog K04151
Symbol: HRH3

## Pathways
Neuroactive ligand-receptor interaction (map04080)
Neuroactive ligand signaling (map04082)

## Functional classification
KEGG Orthology (KO) > Brite Hierarchies > Protein families: signaling and cellular processes > G protein-coupled receptors
G protein-coupled receptors > Rhodopsin family > Biogenic amine > Histamine

## Genes in model organisms
Homo sapiens (human): HRH3
Mus musculus (house mouse): Hrh3
Rattus norvegicus (rat): Hrh3
Danio rerio (zebrafish): LOC100331077, LOC100334962, hrh3

## Cross-references
GO: 0004969

## References
Lovenberg TW et al. Cloning and functional expression of the human histamine H3 receptor. Mol Pharmacol 55:1101-7 (1999) doi:10.1124/mol.55.6.1101
